Lipid IV(A) biosynthesis in Shewanella baltica (strain OS195)

Class: Glycolipid biosynthesis

Sub-pathway: lipid IV(A) from (3R)-3-hydroxytetradecanoyl-[acyl-carrier-protein] and UDP-N-acetyl-alpha-D-glucosamine
Step 2 of 6: UDP-3-O-acyl-N-acetylglucosamine deacetylase, gene lpxC (Sbal195_0418), UniProt A9KY34, EC 3.5.1.108
  a UDP-3-O-[(3R)-3-hydroxyacyl]-N-acetyl-alpha-D-glucosamine + H2O = a UDP-3-O-[(3R)-3-hydroxyacyl]-alpha-D-glucosamine + acetate [RHEA:67816]
  Cofactors: Zn(2+)
  Function: Catalyzes the hydrolysis of UDP-3-O-myristoyl-N-acetylglucosamine to form UDP-3-O-myristoylglucosamine and acetate, the committed step in lipid A biosynthesis.
  Evidence for the pathway: by sequence model
Step 4 of 6: UDP-2,3-diacylglucosamine hydrolase, gene lpxH (Sbal195_1622), UniProt A9KWH2, EC 3.6.1.54
  UDP-2-N,3-O-bis[(3R)-3-hydroxytetradecanoyl]-alpha-D-glucosamine + H2O = 2-N,3-O-bis[(3R)-3-hydroxytetradecanoyl]-alpha-D-glucosaminyl 1-phosphate + UMP + 2 H(+) [RHEA:25213]
  Cofactors: Mn(2+)
  Location: Cell inner membrane; Peripheral membrane protein; Cytoplasmic side
  Evidence for the pathway: by sequence model
Step 6 of 6: Tetraacyldisaccharide 4'-kinase, gene lpxK (Sbal195_1706), UniProt A9KXE0, EC 2.7.1.130
  a lipid A disaccharide + ATP = a lipid IVA + ADP + H(+) [RHEA:67840]
  Evidence for the pathway: by sequence model
